Participants:
- taurochenodeoxycholate: CHEBI:9407; formula C26H44NO6S, charge -1; SMILES C[C@H](CCC(=O)NCCS(=O)(=O)[O-])[C@H]1CC[C@H]2[C@@H]3[C@H](O)C[C@@H]4C[C@H](O)CC[C@]4(C)[C@H]3CC[C@]12C
- 3'-phosphoadenylyl sulfate [3'-phosphonato-5'-adenylyl sulfate(4−)]: CHEBI:58339; formula C10H11N5O13P2S, charge -4; SMILES Nc1ncnc2c1ncn2[C@@H]1O[C@H](COP(=O)([O-])OS(=O)(=O)[O-])[C@@H](OP(=O)([O-])[O-])[C@H]1O
- taurochenodeoxycholate 3-sulfate: CHEBI:166912; formula C26H43NO9S2, charge -2; SMILES C[C@H](CCC(=O)NCCS(=O)(=O)[O-])[C@H]1CC[C@H]2[C@@H]3[C@H](O)C[C@@H]4C[C@H](OS(=O)(=O)[O-])CC[C@]4(C)[C@H]3CC[C@]12C
- adenosine 3',5'-bisphosphate [adenosine 3',5'-bismonophosphate(4−)]: CHEBI:58343; formula C10H11N5O10P2, charge -4; SMILES Nc1ncnc2c1ncn2[C@@H]1O[C@H](COP(=O)([O-])[O-])[C@@H](OP(=O)([O-])[O-])[C@H]1O
- H(+) [hydron]: CHEBI:15378; formula H, charge 1; SMILES [H+]
Reaction SMILES (left to right): [H][C@@]12C[C@H](O)CC[C@]1(C)[C@@]1([H])CC[C@@]3(C)[C@@]([H])(CC[C@]3([H])[C@H](C)CCC(=O)NCCS(=O)(=O)[O-])[C@]1([H])[C@H](O)C2.NC1=NC=NC2=C1N=CN2[C@@H]1O[C@H](COP(=O)([O-])OS(=O)(=O)[O-])[C@@H](OP(=O)([O-])[O-])[C@H]1O>>[H][C@@]12C[C@H](OS(=O)(=O)[O-])CC[C@]1(C)[C@@]1([H])CC[C@@]3(C)[C@@]([H])(CC[C@]3([H])[C@H](C)CCC(=O)NCCS(=O)(=O)[O-])[C@]1([H])[C@H](O)C2.NC1=NC=NC2=C1N=CN2[C@@H]1O[C@H](COP(=O)([O-])[O-])[C@@H](OP(=O)([O-])[O-])[C@H]1O.[H+]
Status: approved, chemically balanced.

Enzymes curated in Swiss-Prot (4 proteins, 4 organisms):
- Homo sapiens (Human): SULT2A1, Sulfotransferase 2A1 (Q06520; physiological direction left-to-right; experimental; PMID:20102295)
- Macaca fascicularis (Crab-eating macaque) (Cynomolgus monkey): SULT2A1, Sulfotransferase 2A1 (P52842; physiological direction left-to-right; by similarity)
- Mus musculus (Mouse): Sult2a1, Sulfotransferase 2A1 (P52843; physiological direction left-to-right; by similarity)
- Rattus norvegicus (Rat): Sult2a1, Sulfotransferase 2A1 (P15709; physiological direction left-to-right; by similarity)

Literature: PMID:20102295

These participants make up RHEA:85743: taurochenodeoxycholate + 3'-phosphoadenylyl sulfate = taurochenodeoxycholate 3-sulfate + adenosine 3',5'-bisphosphate + H(+)
